mrap2b (ZFIN:ZDB-GENE-100729-5)
GO-CAM causal activity model. Organism: Danio rerio.

Annotated activities:
- mrap2b acts causally upstream of or within positive regulation of adenylate cyclase-activating G protein-coupled receptor signaling pathway [mutant phenotype: PMID 23869017]
- mrap2b acts causally upstream of or within establishment of protein localization [direct assay: PMID 20138960]
- mrap2b acts causally upstream of or within response to starvation [direct assay: PMID 24709359]
Other statements:
- mrap2b (located in Golgi apparatus) [direct assay: PMID 24709359]
- mrap2b (located in cytoplasm) [direct assay: PMID 20138960]
- mrap2b (located in endoplasmic reticulum) [direct assay: PMID 24709359]
- mrap2b (located in perinuclear region of cytoplasm) [direct assay: PMID 20138960]